# 8-oxo-dGTP diphosphatase
EC 3.6.1.55
Class: Hydrolases > Acting on acid anhydrides > In phosphorus-containing anhydrides
Systematic name: 8-oxo-dGTP diphosphohydrolase
Also called: MutT; 7,8-dihydro-8-oxoguanine triphosphatase; 8-oxo-dGTPase; 7,8-dihydro-8-oxo-dGTP pyrophosphohydrolase

Reaction
8-oxo-dGTP + H2O = 8-oxo-dGMP + diphosphate

Reactions in KEGG
8-Oxo-dGTP + H2O <=> 8-Oxo-dGMP + Diphosphate (R09832)

Substrates
8-oxo-dGTP; H2O

Products
8-oxo-dGMP; diphosphate

Comment
This enzyme hydrolyses the phosphoanhydride bond between the alpha and beta phosphate of 8-oxoguanine-containing nucleoside di- and triphosphates thereby preventing misincorporation of the oxidized purine nucleoside triphosphates into DNA. It does not hydrolyse 2-hydroxy-dATP (cf. EC 3.6.1.56, 2-hydroxy-dATP diphosphatase) [4]. Requires Mg2+.

Orthologs
2-hydroxy-dATP diphosphatase / coenzyme A diphosphatase (PCD1, K27537): budding yeast PCD1
8-oxo-dGTP diphosphatase (mutT, NUDT15, K03574): human NUDT15; Arabidopsis NUDX1; E. coli mutT
8-oxo-dGTP diphosphatase / 2-hydroxy-dATP diphosphatase (NUDT1, MTH1, K17816): human NUDT1

History
EC 3.6.1.55 created 2011

References
Ito R et al. Multiple enzyme activities of Escherichia coli MutT protein for sanitization of DNA and RNA precursor pools. Biochemistry 44:6670-4 (2005) PMID:15850400
Yoshimura K et al. AtNUDX1, an 8-oxo-7,8-dihydro-2'-deoxyguanosine 5'-triphosphate pyrophosphohydrolase, is responsible for eliminating oxidized nucleotides in Arabidopsis. Plant Cell Physiol 48:1438-49 (2007) PMID:17804481
Nakamura T et al. Structural and dynamic features of the MutT protein in the recognition of nucleotides with the mutagenic 8-oxoguanine base. J Biol Chem 285:444-52 (2010) PMID:19864691
Yonekura S et al. CiMutT, an asidian MutT homologue, has a 7, 8-dihydro-8-oxo-dGTP pyrophosphohydrolase activity responsible for sanitization of oxidized nucleotides in Ciona intestinalis. Genes Genet Syst 85:287-95 (2010) PMID:21178309
